AVT6 (SGD:S000000921)
Organism: Saccharomyces cerevisiae S288C
Type: Gene Ontology causal activity model

Annotated activities:
- AVT6 has L-aspartate transmembrane transporter activity [PMID 11274162]
- AVT6 has L-glutamate transmembrane transporter activity [PMID 11274162]
- AVT6 acts in transmembrane transport [PMID 11274162]
- AVT6 acts causally upstream of or within amino acid transmembrane export from vacuole (part of cellular response to nitrogen starvation; primary input L-glutamate(1-)) [PMID 20118605]
- AVT6 acts causally upstream of or within neutral amino acid transmembrane export from vacuole (part of cellular response to nitrogen starvation) [PMID 41786911]
- AVT6 acts causally upstream of or within amino acid transmembrane export from vacuole (part of cellular response to nitrogen starvation; primary input L-aspartate(1-)) [PMID 20118605]
- AVT6 acts in amino acid transmembrane export from vacuole [PMID 11274162]
Other statements:
- AVT6 (located in fungal-type vacuole membrane) [PMID 20118605]
- AVT6 (located in fungal-type vacuole membrane) [PMID 26928762]
- AVT6 (located in fungal-type vacuole) [PMID 11274162]